RIT2 (Homo sapiens): relations recorded in Comparative Toxicogenomics Database
This database curates links between chemicals and genes. Its gene-to-gene pairs are inferred by rule, often only because both genes are linked to the same chemical, so the cited papers may not show a direct effect.

RIT2 is affected by 5-aza-2'-deoxycytidine [PMID 23300844]; CGP 52608 [PMID 28238834]; aflatoxin B1 [PMID 27153756, 28458013]; arsenite(3-) [PMID 23974009]; benzo[a]pyrene [PMID 27901495]; bisphenol A [PMID 31601247]; carmustine [PMID 15980968]; cisplatin [PMID 23300844]; copper(II) sulfate [PMID 19549813]; disodium selenite [PMID 18175754]; fulvestrant [PMID 31601247]; quercetin [PMID 15309432]; valproic acid [PMID 19101580, 29154799].
RIT2 is in a complex with RORA.